PTCRA: innate immunity interactions
Curated in InnateDB. Organism: Homo sapiens.

- TCF4 interacts with PTCRA (physical association; PTCRA dna). electrophoretic mobility supershift assay, plasmacytoid dendritic cell, lymphoma cell line, PMID 18854153; chromatin immunoprecipitation assays, plasmacytoid dendritic cell, lymphoma cell line, PMID 18854153